Organism: Pseudomonadaceae
Source: RegPrecise 3
Regulator type: Transcription factor
Regulation mode: repressor
Genomes: Pseudomonas putida KT2440 (5 genes); Pseudomonas fluorescens Pf-5 (4 genes); Pseudomonas syringae pv. tomato str. DC3000 (4 genes); Pseudomonas entomophila L48 (4 genes)
Most common sites: GAGTACAAATGTACTC, GAGTACAAATGTGCTC

Regulated gene orthologs, most conserved first:
- lexA2 (SOS-response repressor and protease LexA (EC 3.4.21.88)): 4 of 4 genomes (PP3116, PFL_3700, PSPTO2792, PSEEN2412)
- imuA (RecA/RadA recombinase): 4 of 4 genomes (PP3117, PFL_3699, PSPTO2793, PSEEN2413)
- imuB (DNA polymerase-like protein PA0670): 4 of 4 genomes (PP3118, PFL_3698, PSPTO2794, PSEEN2414)
- dnaE2 (DNA polymerase III alpha subunit (EC 2.7.7.7)): 4 of 4 genomes (PP_3119, PFL_3697, PSPTO2795, PSEEN2415)
- PA2381 (hypothetical protein): 1 of 4 genomes (PP3901)

Regulog: LexA2 - Pseudomonadaceae
Biological process: SOS response
Effector: DNA damage
Regulator family: LexA
